# secretion protein SecA (secA, PA4403)

Organism: Pseudomonas aeruginosa PAO1
Location: Cytoplasmic
General function: protein transport, intracellular protein transport, protein import, protein targeting
Specific function: ATP binding